Pathway: glycerophospholipid metabolism
Organism: Coxiella burnetii (strain Dugway 5J108-111)

Class: Membrane lipid metabolism

Member: Glycerol-3-phosphate dehydrogenase [NAD(P)+], gene gpsA (CBUD_0466), UniProt A9KF85, EC 1.1.1.94
  dihydroxyacetone phosphate + NADH + H(+) => sn-glycerol 3-phosphate + NAD(+) [RHEA:11092]
  dihydroxyacetone phosphate + NADPH + H(+) => sn-glycerol 3-phosphate + NADP(+) [RHEA:11096]
  Location: Cytoplasm
  Function: Catalyzes the reduction of the glycolytic intermediate dihydroxyacetone phosphate (DHAP) to sn-glycerol 3-phosphate (G3P), the key precursor for phospholipid synthesis.
  Evidence for the pathway: by sequence model
